Pathway figure: Proposed mechanism by which melatonin protects human renal proximal tubule epithelial cells against high glucose-induced fibrosis through the upregulation of PrPC
Paper: Melatonin Protects Human Renal Proximal Tubule Epithelial Cells Against High Glucose-Mediated Fibrosis via the Cellular Prion Protein-TGF-β-Smad Signaling Axis. Yong-Seok Han, et al. Int J Med Sci. 2020;17(9):1235-1245. PMC7294914, F7
Text mining of the figure suggests these Homo sapiens genes: SMAD2, SMAD7, CDH11, CDH1

Caption: Schematic representation of the proposed mechanism by which melatonin protects human renal proximal tubule epithelial cells against high glucose-induced fibrosis through the upregulation of PrPC. Under high glucose conditions, the production of ROS is increased in human renal proximal tubule epithelial cells, resulting in cell proliferation along with a decrease in cell survival. High glucose conditions also inhibit the antioxidant activity and increase the activation of the fibrosis-mediated signaling pathway through the TGF-β-Smad2 signaling axis, which increases the level of ECM proteins, such as fibronectin, collagen I, and α-SMA. Melatonin suppresses the high glucose-induced alteration of the fibrotic phenotype through the upregulation of PrPC, leading to the inhibition of renal fibrosis.
